Organism: Comamonas testosteroni (strain DSM 14576 / KF-1) (Pseudomonas testosteroni)

Sub-pathway: O-succinyl-L-homoserine from L-homoserine
Step 1 of 1: Homoserine O-succinyltransferase, gene metXS, UniProt B7X2B6, EC 2.3.1.46
  L-homoserine + succinyl-CoA = O-succinyl-L-homoserine + CoA [RHEA:22008] PMID:28581482
  Location: Cytoplasm
  Function: Transfers a succinyl group from succinyl-CoA to L-homoserine, forming succinyl-L-homoserine.
  Evidence for the pathway: by sequence model

Pathway: L-methionine biosynthesis via de novo pathway (amino-acid biosynthesis) in Comamonas testosteroni (strain DSM 14576 / KF-1) (Pseudomonas testosteroni).
